MPC2 (brain protein 44)
Signalling relations curated in SPIKE. Organism: Homo sapiens.

Interacts with: RPLP1 (Y2H) [PMID 16169070, 17145710]; RAB5IF (Y2H) [PMID 17145710]